An enzyme

Reaction:
- ATP + D-glycerate = ADP + 3-phospho-D-glycerate

Reactions in KEGG:
- ATP + D-Glycerate <=> ADP + 3-Phospho-D-glycerate (R01514)

Substrates:
- ATP; D-glycerate

Products:
- ADP; 3-phospho-D-glycerate

Pathways:
- Glycine, serine and threonine metabolism (map00260)
- Glycerolipid metabolism (map00561)
- Glyoxylate and dicarboxylate metabolism (map00630)
- Metabolic pathways (map01100)
- Biosynthesis of secondary metabolites (map01110)

Name of this enzyme: glycerate 3-kinase
EC 2.7.1.31
Class: Transferases > Transferring phosphorus-containing groups > Phosphotransferases with an alcohol group as acceptor
Systematic name: ATP:D-glycerate 3-phosphotransferase
Also called: glycerate kinase (phosphorylating) (ambiguous); D-glycerate 3-kinase; D-glycerate kinase (ambiguous); glycerate-kinase (ambiguous); GK (ambiguous); D-glyceric acid kinase (ambiguous); ATP:(R)-glycerate 3-phosphotransferase

Orthologs:
- D-glycerate 3-kinase (GLYK, K15918): budding yeast TDA10; Arabidopsis AT1G80380

History:
- EC 2.7.1.31 created 1961, modified 2012

References:
- Doughty CC et al. Purification and properties of D-glycerate 3-kinase from Escherichia coli. J Biol Chem 241:568-72 (1966) PMID:5325263
- ICHIHARA A and GREENBERG DM. Studies on the purification and properties of D-glyceric acid kinase of liver. J Biol Chem 225:949-58 (1957) PMID:13416296
